# (Gal)2 (GlcNAc)2 (LFuc)2
KEGG glycan G05923

[Properties]
* Mass: 1041
* Composition: (Gal)2 (GlcNAc)2 (LFuc)2

[Classification]
* Glycan epitopes [br08111.html]

[Cross-references]
* CCSD
* GlyTouCan: G69030AU
* JCGGDB: JCGG-STR012032
